Calvin cycle in Triticum aestivum (Wheat)

Class: Carbohydrate biosynthesis

Member: Fructose-1,6-bisphosphatase, chloroplastic, gene FBP, UniProt P09195, EC 3.1.3.11
  beta-D-fructose 1,6-bisphosphate + H2O = beta-D-fructose 6-phosphate + phosphate [RHEA:11064]
  Cofactors: Mg(2+)
  Location: Plastid, chloroplast
Member: Phosphoglycerate kinase, chloroplastic, UniProt P12782, EC 2.7.2.3
  (2R)-3-phosphoglycerate + ATP = (2R)-3-phospho-glyceroyl phosphate + ADP [RHEA:14801]
  Cofactors: Mg(2+)
  Location: Plastid, chloroplast
Member: Phosphoribulokinase, chloroplastic, UniProt P26302, EC 2.7.1.19
  D-ribulose 5-phosphate + ATP = D-ribulose 1,5-bisphosphate + ADP + H(+) [RHEA:19365]
  Regulation: Light regulated via thioredoxin by reversible oxidation/reduction of sulfhydryl/disulfide groups.
  Location: Plastid, chloroplast
Member: Sedoheptulose-1,7-bisphosphatase, chloroplastic, UniProt P46285, EC 3.1.3.37
  D-sedoheptulose 1,7-bisphosphate + H2O = D-sedoheptulose 7-phosphate + phosphate [RHEA:17461]
  Cofactors: Mg(2+)
  Location: Plastid, chloroplast
